Organism: Chlorobium phaeovibrioides (strain DSM 265 / 1930) (Prosthecochloris vibrioformis (strain DSM 265))

Member: Glycerol-3-phosphate acyltransferase, gene plsY (Cvib_1700), UniProt A4SGV1, EC 2.3.1.275
  an acyl phosphate + sn-glycerol 3-phosphate = a 1-acyl-sn-glycero-3-phosphate + phosphate [RHEA:34075]
  Location: Cell inner membrane; Multi-pass membrane protein
  Function: Catalyzes the transfer of an acyl group from acyl-phosphate (acyl-PO(4)) to glycerol-3-phosphate (G3P) to form lysophosphatidic acid (LPA). This enzyme utilizes acyl-phosphate as fatty acyl donor, but not acyl-CoA or acyl-ACP.
  Evidence for the pathway: by sequence model

Pathway: phospholipid metabolism (lipid metabolism) in Chlorobium phaeovibrioides (strain DSM 265 / 1930) (Prosthecochloris vibrioformis (strain DSM 265)).
